Organism: Synechococcus sp. (strain CC9902)

Sub-pathway: 5-aminolevulinate from L-glutamyl-tRNA(Glu)
Step 1 of 2: Glutamyl-tRNA reductase, gene hemA (Syncc9902_1228), UniProt Q3AXK4, EC 1.2.1.70
  (S)-4-amino-5-oxopentanoate + tRNA(Glu) + NADP(+) = L-glutamyl-tRNA(Glu) + NADPH + H(+) [RHEA:12344]
  Function: Catalyzes the NADPH-dependent reduction of glutamyl-tRNA(Glu) to glutamate 1-semialdehyde (GSA).
  Evidence for the pathway: by sequence model
Step 2 of 2: Glutamate-1-semialdehyde 2,1-aminomutase, gene hemL (Syncc9902_1701), UniProt Q3AWP4, EC 5.4.3.8
  (S)-4-amino-5-oxopentanoate = 5-aminolevulinate [RHEA:14265]
  Cofactors: pyridoxal 5'-phosphate
  Location: Cytoplasm
  Evidence for the pathway: by sequence model

Sub-pathway: coproporphyrinogen-III from 5-aminolevulinate
Step 2 of 4: Porphobilinogen deaminase, gene hemC (Syncc9902_1680), UniProt Q3AWQ4, EC 2.5.1.61
  4 porphobilinogen + H2O = hydroxymethylbilane + 4 NH4(+) [RHEA:13185]
  Cofactors: dipyrromethane
  Function: Tetrapolymerization of the monopyrrole PBG into the hydroxymethylbilane pre-uroporphyrinogen in several discrete steps.
  Evidence for the pathway: by sequence model
Step 4 of 4: Uroporphyrinogen decarboxylase, gene hemE (Syncc9902_0918), UniProt Q3AYE3, EC 4.1.1.37
  uroporphyrinogen III + 4 H(+) = coproporphyrinogen III + 4 CO2 [RHEA:19865]
  Location: Cytoplasm
  Function: Catalyzes the decarboxylation of four acetate groups of uroporphyrinogen-III to yield coproporphyrinogen-III.
  Evidence for the pathway: by sequence model

Sub-pathway: protoporphyrinogen-IX from coproporphyrinogen-III (O2 route)
Step 1 of 1: Oxygen-dependent coproporphyrinogen-III oxidase, gene hemF (Syncc9902_1926), UniProt Q3AWA8, EC 1.3.3.3
  coproporphyrinogen III + O2 + 2 H(+) = protoporphyrinogen IX + 2 CO2 + 2 H2O [RHEA:18257]
  Cofactors: a divalent metal cation
  Location: Cytoplasm
  Function: Involved in the heme and chlorophyll biosynthesis. Catalyzes the aerobic oxidative decarboxylation of propionate groups of rings A and B of coproporphyrinogen-III to yield the vinyl groups in protoporphyrinogen-IX.
  Evidence for the pathway: by sequence model

Pathway: protoporphyrin-IX biosynthesis (porphyrin-containing compound metabolism) in Synechococcus sp. (strain CC9902).
